Reaction: 1-deoxy-D-xylulose-5-phosphate pyruvate-lyase (carboxylating)
KEGG reaction R05636

Equation:
Pyruvate + D-Glyceraldehyde 3-phosphate <=> 1-Deoxy-D-xylulose 5-phosphate + CO2

Compounds:
  CO2 (C00011, CO2)
  Pyruvate (C00022, C3H4O3)
  D-Glyceraldehyde 3-phosphate (C00118, C3H7O6P)
  1-Deoxy-D-xylulose 5-phosphate (C11437, C5H11O7P)

Substrate-product pairs:
  D-Glyceraldehyde 3-phosphate / 1-Deoxy-D-xylulose 5-phosphate (RC00032)

Pathways:
  Thiamine metabolism (map00730)
  Terpenoid backbone biosynthesis (map00900)
  Metabolic pathways (map01100)
  Biosynthesis of secondary metabolites (map01110)

Modules:
  C5 isoprenoid biosynthesis, non-mevalonate pathway (M00096)

Enzymes:
  4.1.3.38 aminodeoxychorismate lyase (EC 2.2.1.7)

Orthologs:
  1-deoxy-D-xylulose-5-phosphate synthase (dxs, K01662): Arabidopsis DXPS1, CLA1, DXPS3; E. coli dxs

Cross-references:
  RHEA: 12608
